An enzyme

This enzyme is Deleted entry.
EC 3.4.99.27
Class: Hydrolases > Acting on peptide bonds (peptidases) > Endopeptidases of unknown catalytic mechanism (sub-subclass is currently empty)

Comment:
  Deleted entry: Echis carinatus prothrombin-activating proteinase

History:
  EC 3.4.99.27 created 1978, deleted 1992
